Left side:
- (2R)-hydroxyhexadecanoyl-CoA [(R)-2-hydroxyhexadecanoyl-CoA(4−)]: CHEBI:138654; formula C37H62N7O18P3S, charge -4; SMILES CCCCCCCCCCCCCC[C@@H](O)C(=O)SCCNC(=O)CCNC(=O)[C@H](O)C(C)(C)COP(=O)([O-])OP(=O)([O-])OC[C@H]1O[C@@H](n2cnc3c(N)ncnc32)[C@H](O)[C@@H]1OP(=O)([O-])[O-]
Right side:
- pentadecanal: CHEBI:17302; formula C15H30O, charge 0; SMILES CCCCCCCCCCCCCCC=O
- formyl-CoA [formyl-CoA(4−)]: CHEBI:57376; formula C22H32N7O17P3S, charge -4; SMILES CC(C)(COP(=O)([O-])OP(=O)([O-])OC[C@H]1O[C@@H](n2cnc3c(N)ncnc32)[C@H](O)[C@@H]1OP(=O)([O-])[O-])[C@@H](O)C(=O)NCCC(=O)NCCSC=O
Reaction SMILES (left to right): CCCCCCCCCCCCCC[C@@H](O)C(=O)SCCNC(=O)CCNC(=O)[C@H](O)C(C)(C)COP(=O)([O-])OP(=O)([O-])OC[C@H]1O[C@@H](N2C=NC3=C2N=CN=C3N)[C@H](O)[C@@H]1OP(=O)([O-])[O-]>>[H]C(=O)CCCCCCCCCCCCCC.[H]C(=O)SCCNC(=O)CCNC(=O)[C@H](O)C(C)(C)COP(=O)([O-])OP(=O)([O-])OC[C@H]1O[C@@H](N2C=NC3=C2N=CN=C3N)[C@H](O)[C@@H]1OP(=O)([O-])[O-]
Status: approved, chemically balanced.

Enzymes curated in Swiss-Prot (6 proteins, 6 organisms):
- Homo sapiens (Human): HACL2, 2-hydroxyacyl-CoA lyase 2 (A1L0T0; physiological direction left-to-right; experimental; PMID:28289220)
- Bos taurus (Bovine): HACL2, 2-hydroxyacyl-CoA lyase 2 (A6QQT9; physiological direction left-to-right; by similarity)
- Caenorhabditis elegans: T26C12.1, 2-hydroxyacyl-CoA lyase 2 (O61856; physiological direction left-to-right; by similarity)
- Danio rerio (Zebrafish) (Brachydanio rerio): hacl2, 2-hydroxyacyl-CoA lyase 2 (Q6NV04; physiological direction left-to-right; by similarity)
- Mus musculus (Mouse): Hacl2, 2-hydroxyacyl-CoA lyase 2 (Q8BU33; physiological direction left-to-right; by similarity)
- Xenopus laevis (African clawed frog): hacl2, 2-hydroxyacyl-CoA lyase 2 (Q6DDK5; physiological direction left-to-right; by similarity)

Literature: PMID:28289220

These participants make up RHEA:55212: (2R)-hydroxyhexadecanoyl-CoA = pentadecanal + formyl-CoA
